GDAP1: pathway-derived functional interactions
Reactome functional interaction network. Organism: Homo sapiens.

GDAP1 is functionally linked, without direction, to [same complex, shared input] PEX19, PEX3.